Reaction: a (3R,6S)-3-hydroxy-6-methyloctanoyl-[acp] (MNXM1133873) = a (2E,6S)-6-methyloct-2-enoyl-[acp] (MNXM1133920) + H2O (WATER)
Mass and charge balanced.
Compounds:
- a (3R,6S)-3-hydroxy-6-methyloctanoyl-[acp] (MNXM1133873; metacycM:3-Hydroxy-6-Methyloctanoyl-ACPs), C23H41N3O10PS*2, charge -1, SMILES [*]N[C@@H](COP(=O)([O-])OCC(C)(C)[C@@H](O)C(=O)NCCC(=O)NCCSC(=O)C[C@H](O)CC[C@@H](C)CC)C([*])=O
- a (2E,6S)-6-methyloct-2-enoyl-[acp] (MNXM1133920; metacycM:6-Methyl-Oct-2-enoyl-ACPs), C23H39N3O9PS*2, charge -1, SMILES [*]N[C@@H](COP(=O)([O-])OCC(C)(C)[C@@H](O)C(=O)NCCC(=O)NCCSC(=O)/C=C/CC[C@@H](C)CC)C([*])=O
- H2O (WATER; mnx:WATER), H2O, charge 0, SMILES [H]O[H]

The same reaction in each source database:
- MetaCyc: a (3R,6S)-3-hydroxy-6-methyloctanoyl-[acp] => a (2E,6S)-6-methyloct-2-enoyl-[acp] + H2O

Names: 3-hydroxyacyl-[acyl-carrier-protein] dehydratase
EC numbers: 4.2.1.59 (3-hydroxyacyl-[acyl-carrier-protein] dehydratase)
Source identifiers: MetaCyc RXN-21619
MetaNetX MNXR193267
